MNXR199585: reaction in the MetaNetX namespace

Reaction: diphosphate + a (2R)-2-hydroxy-3-methylbutanoyl-[3-methyl-2-oxobutanoyl-carrier protein] + NADP(+) + AMP = a holo-[3-methyl-2-oxobutanoyl-carrier protein] + H(+) + ATP + 3-methyl-2-oxobutanoate + NADPH
Mass and charge balanced.
EC numbers: 6.2.1

The same reaction in each source database:
- MetaCyc RXN-22849: 3-methyl-2-oxobutanoate + a holo-[3-methyl-2-oxobutanoyl-carrier protein] + ATP + NADPH + H+ => a (2R)-2-hydroxy-3-methylbutanoyl-[3-methyl-2-oxobutanoyl-carrier protein] + AMP + diphosphate + NADP+
